One subsystem of Oliveira2022 - GSM Model of the Xylella fastidiosa’s_iMS508 (BioModels MODEL2205020002), a genome-scale metabolic model of Xylella fastidiosa: 13 reactions and 11 genes.

1. (S)-Malate+NADP+<=>Pyruvate+CO2+NADPH+H+, EC 1.1.1.40
   (S)-Malate + NADP+ ⇌ NADPH + CO2 + Pyruvate + H+  (cytoplasmic)
   Genes: B9J09_RS09705
   KEGG R00216

2. L-Alanine+2-Oxoglutarate<=>Pyruvate+L-Glutamate, EC 2.6.1.2
   L-Alanine + 2-Oxoglutarate ⇌ L-Glutamate + Pyruvate  (cytoplasmic)
   Genes: B9J09_RS03075
   KEGG R00258

3. L-Aspartate+2-Oxoglutarate<=>Oxaloacetate+L-Glutamate, EC 2.6.1.57
   L-Aspartate + 2-Oxoglutarate ⇌ Oxaloacetate + L-Glutamate  (cytoplasmic)
   Genes: B9J09_RS00150
   KEGG R00355

4. (S)-Malate+NAD+<=>Oxaloacetate+NADH+H+, EC 1.1.1.299, 1.1.1.37
   (S)-Malate + NAD+ ⇌ Oxaloacetate + NADH + H+  (cytoplasmic)
   Genes: B9J09_RS08665
   KEGG R00342

5. ATP+3-Phospho-D-glycerate<=>ADP+3-Phospho-D-glyceroylphosphate, EC 2.7.2.3
   ATP + 3-Phospho-D-glycerate ⇌ 3-Phospho-D-glyceroyl phosphate + ADP  (cytoplasmic)
   Genes: B9J09_RS10385
   KEGG R01512

6. D-Glyceraldehyde3-phosphate+Orthophosphate+NAD+<=>3-Phospho-D-glyceroylphosphate+NADH+H+, EC 1.2.1.59, 1.2.1.12
   D-Glyceraldehyde 3-phosphate + Orthophosphate + NAD+ ⇌ 3-Phospho-D-glyceroyl phosphate + NADH + H+  (cytoplasmic)
   Genes: B9J09_RS01990
   KEGG R01061

7. Sedoheptulose1,7-bisphosphate=>Glyceronephosphate+D-Erythrose4-phosphate, EC 4.1.2.13
   Sedoheptulose 1,7-bisphosphate → D-Erythrose 4-phosphate + Glycerone phosphate  (cytoplasmic)
   Genes: B9J09_RS10365
   KEGG R01829

8. D-Glyceraldehyde3-phosphate<=>Glyceronephosphate, EC 5.3.1.1
   D-Glyceraldehyde 3-phosphate ⇌ Glycerone phosphate  (cytoplasmic)
   Genes: B9J09_RS01365
   KEGG R01015

9. D-Fructose1,6-bisphosphate<=>Glyceronephosphate+D-Glyceraldehyde3-phosphate, EC 4.1.2.13
   D-Fructose 1,6-bisphosphate ⇌ D-Glyceraldehyde 3-phosphate + Glycerone phosphate  (cytoplasmic)
   Genes: B9J09_RS10365
   KEGG R01068

10. Sedoheptulose7-phosphate+D-Glyceraldehyde3-phosphate<=>D-Ribose5-phosphate+D-Xylulose5-phosphate, EC 2.2.1.1
   D-Glyceraldehyde 3-phosphate + Sedoheptulose 7-phosphate ⇌ D-Ribose 5-phosphate + D-Xylulose 5-phosphate  (cytoplasmic)
   Genes: B9J09_RS04985
   KEGG R01641

11. D-Ribose5-phosphate<=>D-Ribulose5-phosphate, EC 5.3.1.6
   D-Ribose 5-phosphate ⇌ D-Ribulose 5-phosphate  (cytoplasmic)
   Genes: rpiA [B9J09_RS04615]
   KEGG R01056

12. D-Ribulose5-phosphate<=>D-Xylulose5-phosphate, EC 5.1.3.1
   D-Ribulose 5-phosphate ⇌ D-Xylulose 5-phosphate  (cytoplasmic)
   Genes: B9J09_RS00910
   KEGG R01529

13. D-Fructose6-phosphate+D-Glyceraldehyde3-phosphate<=>D-Erythrose4-phosphate+D-Xylulose5-phosphate, EC 2.2.1.1
   D-Glyceraldehyde 3-phosphate + D-Fructose 6-phosphate ⇌ D-Erythrose 4-phosphate + D-Xylulose 5-phosphate  (cytoplasmic)
   Genes: B9J09_RS04985
   KEGG R01067

Genes: B9J09_RS09705, B9J09_RS10385, B9J09_RS04985, B9J09_RS01990, rpiA, B9J09_RS00910, B9J09_RS01365, B9J09_RS10365, B9J09_RS03075, B9J09_RS00150, B9J09_RS08665

Subsystem: Carbon fixation in photosynthetic organisms